Organism: Mus musculus
Source: miRTarBase
Content: experimentally tested microRNA to target interactions; genes are those of the organism named

Weak evidence from HITS-CLIP聽, PMID 24038734 (1):
Hmox1

microRNA: hsa-miR-6860
